Target: LHX4
Organism: Homo sapiens
Identifier: Q969G2
Protein name: LIM/homeobox protein Lhx4

Regulation collected from pathway and interaction resources:
- SP1 (Transcription factor Sp1) activates LHX4 [SPIKE; PMID 18053794]
- SP1 (Transcription factor Sp1) induces transcription of LHX4 [ExTRI, NTNU.Curated; PMID 18053794]
- TRIM28 (Transcription intermediary factor 1-beta) regulates transcription of LHX4 [PAZAR; PMID 17542650]
- Binding partners, no direction known: IFT172 [HPRD, SPIKE; PMID 10788441]; ISL1 [HINT, IntAct, Lit-BM-17; PMID 33961781, 20211142, 31515488, 26186194]; ISL2 [HINT, IntAct; PMID 27820671, 33961781]; LDB1 [HINT, HuRI, IntAct; PMID 33961781, 32296183]; ORC6 [HuRI, IntAct; PMID 25416956, 31515488, 32296183]; SH2D1A [HINT, IntAct; PMID 25910212, 25416956]; SNRNP25 [HuRI, IntAct; PMID 25416956, 32296183]; YY1 [HuRI, IntAct; PMID 32296183]

Intercellular roles and location: intracellular